Organism: Actinomycetales
Source: RegPrecise 3
Regulator type: Transcription factor
Regulation mode: repressor
Genomes: Mycobacterium sp. JLS (4 genes); Nocardioides sp. JS614 (8 genes); Corynebacterium efficiens YS-314 (6 genes); Corynebacterium glutamicum ATCC 13032 (6 genes); Rhodococcus erythropolis PR4 (5 genes); Mycobacterium smegmatis str. MC2 155 (4 genes); Nocardia farcinica IFM 10152 (5 genes); Corynebacterium diphtheriae NCTC 13129 (6 genes); Propionibacterium acnes KPA171202 (8 genes); Brevibacterium linens BL2 (8 genes); Leifsonia xyli subsp. xyli str. CTCB07 (6 genes); Corynebacterium jeikeium K411 (4 genes); Mycobacterium vanbaalenii PYR-1 (4 genes); Kocuria rhizophila DC2201 (5 genes); Clavibacter michiganensis subsp. michiganensis NCPPB 382 (4 genes); Corynebacterium aurimucosum ATCC 700975 (4 genes); Corynebacterium amycolatum SK46 (7 genes); Rhodococcus opacus B4 (14 genes); Corynebacterium kroppenstedtii DSM 44385 (3 genes)
Most common sites: CCTGAACGGTGTTCAAT, CCTGAACGCTGTTCACC, ATTGAACACTGTTCAAT, ATTGAACACCGTTCAGG, CTTGAACACTGTTCAAG, ATTGAACACCGTACAAG

Regulated gene orthologs, most conserved first:
- bioB (biotin synthase): 17 of 19 genomes (Mjls_3090, Noca_3415, CE0089, cg0095, RER_34880, MSMEG_3194, nfa18320, DIP1124, PPA1407, BlinB01003681, jk0682, Mvan_2793, KRH_02440, cauri_0069, CORAM0001_1066, ROP_07700, ckrop_0784)
- bioD (dethiobiotin synthetase): 15 of 19 genomes (Mjls_3093, Noca_3412, CE1420, cg2886, RER_35030, MSMEG_3190, nfa18200, DIP1192, PPA0968, BlinB01003678, Mvan_2790, KRH_02470, CORAM0001_1897, ROP_07810, ckrop_0862)
- bioA (adenosylmethionine-8-amino-7-oxononanoate aminotransferase): 12 of 19 genomes (Noca_3414, CE1421, cg2885, RER_35050, nfa18180, DIP1191, PPA0967, BlinB01003680, KRH_02450, CORAM0001_1898, ROP_07830, ckrop_0861)
- bioQ (biotin repressor, TetR family): 11 of 19 genomes (Mjls_3091, Noca_3348, RER_34890, MSMEG_3193, nfa18310, PPA1406, Lxx20890, Mvan_2792, KRH_02430, CMM_1624, ROP_07710)
- bioY (Substrate-specific component BioY of biotin ECF transporter): 11 of 19 genomes (Noca_3349, CE1851, cg2147, PPA1400, BlinB01002267, Lxx20880, jk1118, CMM_1625, cauri_1503, CORAM0001_0836, ROP_52960)
- bioM (ATPase component BioM of energizing module of biotin ECF transporter): 11 of 19 genomes (Noca_3350, CE1852, cg2148, PPA1399, BlinB01002268, Lxx20910, jk1119, CMM_1626, cauri_1504, CORAM0001_0835, ROP_53030)
- bioN (Transmembrane component BioN of energizing module of biotin ECF transporter): 11 of 19 genomes (Noca_3351, CE1853, cg2149, PPA1398, BlinB01002269, Lxx20920, jk1120, CMM_1627, cauri_1505, CORAM0001_0834, ROP_53040)
- bioF (8-amino-7-oxononanoate synthase): 10 of 19 genomes (Mjls_3094, Noca_3413, RER_35040, MSMEG_3189, nfa18190, DIP1382, BlinB01003679, Mvan_2789, KRH_02460, ROP_07820)
- bioB2 (biotin synthase): 2 of 19 genomes (DIP0105, BlinB01003562)
- bioWF (pimeloyl-CoA synthetase/8-amino-7-oxononanoate synthase): 2 of 19 genomes (PPA1866, CORAM0001_0217)
- bioW (pimeloyl-CoA synthetase): 1 of 19 genomes (DIP1381)
- yhfT (Long-chain-fatty-acid--CoA ligase): 1 of 19 genomes (Lxx20870)
- yhfS (3-ketoacyl-CoA thiolase): 1 of 19 genomes (Lxx20900)

Regulog: BioQ - Actinomycetales
Biological process: Biotin biosynthesis
Effector: Biotin
Regulator family: TetR
